Organism: Homo sapiens
Category: Metabolite Pathway / Metabolic

Summary
DL-dimyristoylphosphatidylglycerol is a drug that is not metabolized by the human body as determined by current research and biotransformer analysis. DL-dimyristoylphosphatidylglycerol passes through the liver and is then excreted from the body mainly through the kidney.

Proteins
Solute carrier organic anion transporter family member 1B1 (SLCO1B1, Q9Y6L6)

Compounds and other labels in the diagram
Liver

References
PMID 29126136, PMID 10358072, PMID 10601278, PMID 10644574

Pathway: DL-dimyristoylphosphatidylglycerol Drug Metabolism (SMP0130722)